Reaction: episterol (MNXM1370094) + 2 Ferrocytochrome b5 (MNXM726616) + O2 (MNXM735438) = 5-dehydroepisterol (MNXM1370323) + 2 Ferricytochrome b5 (MNXM726598) + 2 H2O (WATER)
Not balanced or not checked.
Compounds:
- episterol (MNXM1370094; chebi:23929), C28H46O, charge 0, SMILES C=C(CC[C@@H](C)[C@H]1CC[C@H]2C3=CC[C@H]4C[C@@H](O)CC[C@]4(C)[C@H]3CC[C@]12C)C(C)C
- Ferrocytochrome b5 (MNXM726616; keggC:C00999)
- O2 (MNXM735438; chebi:15379), O2, charge 0, SMILES O=O
- 5-dehydroepisterol (MNXM1370323; chebi:52972), C28H44O, charge 0, SMILES C=C(CC[C@@H](C)[C@H]1CC[C@H]2C3=CC=C4C[C@@H](O)CC[C@]4(C)[C@H]3CC[C@]12C)C(C)C
- Ferricytochrome b5 (MNXM726598; keggC:C00996)
- H2O (WATER; mnx:WATER), H2O, charge 0, SMILES [H]O[H]

The same reaction in each source database:
- KEGG: Episterol + 2 Ferrocytochrome b5 + Oxygen + 2 H+ <=> 5-Dehydroepisterol + 2 Ferricytochrome b5 + 2 H2O

Names: episterol,ferrocytochrome b5:oxygen oxidoreductase 5,6-dehydrogenating; Delta(7)-sterol 5(6)-desaturase
EC numbers: 1.14.19.20 (Delta(7)-sterol 5(6)-desaturase)
Source identifiers: KEGG R07491
MetaNetX MNXR111126
